Transport; Inner Membrane in Escherichia coli SMS-3-5
Subsystem of iEcSMS35_1347, a genome-scale metabolic model of Escherichia coli SMS-3-5. It holds 3 reactions.

reaction | equation | compartment | EC | gene rule | PMID
MANGLYCptspp: 2-O-alpha-mannosyl-D-glycerate transport via PEP:Pyr PTS (periplasm) | 2(alpha-D-Mannosyl)-D-glycerate [periplasm] + Phosphoenolpyruvate [cytosol] -> 2(alpha-D-Mannosyl-6-phosphate)-D-glycerate [cytosol] + Pyruvate [cytosol] | several | - | - | -
PSCLYSt2pp: Psicoselysine transport via proton symport (periplasm) | H+ [periplasm] + Psicoselysine [periplasm] -> H+ [cytosol] + Psicoselysine [cytosol] | several | - | - | -
MMETt2pp: S-methylmethionine permease (periplasm) | H+ [periplasm] + S-Methyl-L-methionine [periplasm] -> H+ [cytosol] + S-Methyl-L-methionine [cytosol] | several | - | - | -